MNXR203563: reaction in the MetaNetX namespace

Reaction: oxidized coenzyme F420-(gamma-L-Glu)(n) + demethylaltemicidin = reduced coenzyme F420-(gamma-L-Glu)(n) + didehydrodemethylaltemicidin
Not balanced or not checked.
Compounds:
- oxidized coenzyme F420-(gamma-L-Glu)(n) (MNXM1088840; rheaP:12939)
- demethylaltemicidin (MNXM1412132; chebi:232322), C12H17N4O7S, charge -1, SMILES NC(=O)C1=CNC[C@@H]2[C@H]1C[C@H](O)[C@@]2(NC(=O)CS(N)(=O)=O)C(=O)[O-]
- reduced coenzyme F420-(gamma-L-Glu)(n) (MNXM1088898; rheaP:14378)
- didehydrodemethylaltemicidin (MNXM1412131; chebi:232321), C12H15N4O7S, charge -1, SMILES NC(=O)C1=CN=C[C@@H]2[C@H]1C[C@H](O)[C@@]2(NC(=O)CS(N)(=O)=O)C(=O)[O-]

The same reaction in each source database:
- Rhea 82399: didehydrodemethylaltemicidin + reduced coenzyme F420-(gamma-L-Glu)(n) = demethylaltemicidin + oxidized coenzyme F420-(gamma-L-Glu)(n) + H(+)
